L-methionine biosynthesis via salvage pathway in Drosophila erecta (Fruit fly)

Class: Amino-acid biosynthesis

Sub-pathway: L-methionine from S-methyl-5-thio-alpha-D-ribose 1-phosphate
Step 1 of 6: Methylthioribose-1-phosphate isomerase, gene GG11866, UniProt B3P538, EC 5.3.1.23
  5-(methylsulfanyl)-alpha-D-ribose 1-phosphate = 5-(methylsulfanyl)-D-ribulose 1-phosphate [RHEA:19989]
  Location: Cytoplasm. Nucleus
  Function: Catalyzes the interconversion of methylthioribose-1-phosphate (MTR-1-P) into methylthioribulose-1-phosphate (MTRu-1-P).
  Evidence for the pathway: by sequence model
Step 2 of 6: Probable methylthioribulose-1-phosphate dehydratase, gene GG17808, UniProt B3NVZ7, EC 4.2.1.109
  5-(methylsulfanyl)-D-ribulose 1-phosphate = 5-methylsulfanyl-2,3-dioxopentyl phosphate + H2O [RHEA:15549]
  Cofactors: Zn(2+)
  Location: Cytoplasm
  Evidence for the pathway: by sequence model
Step 3 of 6: Enolase-phosphatase E1, gene GG11122, UniProt B3P2A7, EC 3.1.3.77
  5-methylsulfanyl-2,3-dioxopentyl phosphate + H2O = 1,2-dihydroxy-5-(methylsulfanyl)pent-1-en-3-one + phosphate [RHEA:21700]
  Cofactors: Mg(2+)
  Location: Cytoplasm. Nucleus
  Function: Bifunctional enzyme that catalyzes the enolization of 2,3-diketo-5-methylthiopentyl-1-phosphate (DK-MTP-1-P) into the intermediate 2-hydroxy-3-keto-5-methylthiopentenyl-1-phosphate (HK-MTPenyl-1-P), which is then dephosphorylated to form the acireductone 1,2-dihydroxy-3-keto-5-methylthiopentene (DHK-MTPene).
  Evidence for the pathway: by sequence model
Step 4 of 6: Enolase-phosphatase E1, gene GG11122, UniProt B3P2A7, EC 3.1.3.77
  5-methylsulfanyl-2,3-dioxopentyl phosphate + H2O = 1,2-dihydroxy-5-(methylsulfanyl)pent-1-en-3-one + phosphate [RHEA:21700]
  Cofactors: Mg(2+)
  Location: Cytoplasm. Nucleus
  Evidence for the pathway: by sequence model
